POLE3: innate immunity interactions
Curated in InnateDB. Organism: Homo sapiens.

APP physically associates with POLE3 (physical association). protein array, PMID 21832049